Possible Homo sapiens genes, matched automatically to the figure's text: EIF2AK3, MET, HGF

Caption: During normal development (top panel), MET signaling is absent (white shading) during progenitor cell proliferation and neuron migration. MET signaling increases and is maintained at high levels (pink shading) during the early and peak periods of process outgrowth and synapse formation. At this time, activation of MET by its ligand, hepatocyte growth factor (HGF), results in an increase in the phosphorylated receptor (pMET), which activates the MAPK/ERK pathway to increase dendritic growth. In the same neurons, pMET also activates the PI3K/Akt pathway to promote immature synapse formation, denoted by the NMDA (green) and AMPA (red) glutamate receptor ratio in the postsynaptic membrane. During the period of synaptic refinement, MET signaling rapidly declines (white shading), and is accompanied by a maturation (increased AMPA:NMDA ratio) of the nascent synapses. In the absence of MET signaling (middle panel), there is a reduction in spine density, but an increase in spine head volume that is accompanied by a premature onset of synapse maturation (early AMPA:NMDA ratio increase). In contrast, prolonged MET signaling (bottom panel) increases dendritic growth and promotes nascent synapse formation, but delays synapse maturation.
Paper: The Pleiotropic MET Receptor Network: Circuit Development and the Neural-Medical Interface of Autism. Kathie L. Eagleson, et al. Biol Psychiatry. ;81(5):424-433. PMC5285483, F2
Pathway figure: The Pleiotropic MET Receptor Network: Circuit Development and the Neural-Medical Interface of Autism
